Pathway: pentose phosphate pathway
Organism: Idiomarina loihiensis (strain ATCC BAA-735 / DSM 15497 / L2-TR)

Class: Carbohydrate degradation

Sub-pathway: D-ribose 5-phosphate from D-ribulose 5-phosphate (non-oxidative stage)
Step 1 of 1: Ribose-5-phosphate isomerase A, gene rpiA (IL2103), UniProt Q5QVB3, EC 5.3.1.6
  aldehydo-D-ribose 5-phosphate = D-ribulose 5-phosphate [RHEA:14657]
  Evidence for the pathway: by sequence model
